Reaction: Furylpropionyl-CoA + Ferricenium hexafluorophosphate <-> Furylacryloyl-CoA + Ferrocene + Hexafluorophosphate (SABIO-RK)

Homo sapiens: medium-chain-acyl-CoA dehydrogenase (EC 1.3.8.7), ACADM (P11310). Source: Recombinant Human Liver Medium-Chain Acyl-CoA Dehydrogenase: Purification, Charaterization, and Mechanism of Interactions with Functionally Diverse C8-CoA Molecules (PMID 7578106).
  - Ferricenium hexafluorophosphate + Furylpropionyl-CoA => Ferrocene + Furylacryloyl-CoA + Hexafluorophosphate; tissue liver; recombinant; pH 7.6, 25 °C; concentration(Ferricenium hexafluorophosphate) 0.00025 to 0.00035 M, Km(Furylpropionyl-CoA) 1.44e-05 ± 9e-07 M, kcat 13.6 ± 0.3 s^-1
Sus scrofa: medium-chain-acyl-CoA dehydrogenase (EC 1.3.8.7), ACADM (P41367). Source: Recombinant Human Liver Medium-Chain Acyl-CoA Dehydrogenase: Purification, Charaterization, and Mechanism of Interactions with Functionally Diverse C8-CoA Molecules (PMID 7578106).
  - Furylpropionyl-CoA + Ferricenium hexafluorophosphate => Ferrocene + Furylacryloyl-CoA + Hexafluorophosphate; tissue kidney; pH 7.6, 25 °C; Km(Furylpropionyl-CoA) 1.44e-05 ± 7e-07 M, concentration(Ferricenium hexafluorophosphate) 0.00025 to 0.00035 M, kcat 13.2 ± 0.2 s^-1